L-homocysteine biosynthesis in Bradyrhizobium diazoefficiens (strain JCM 10833 / BCRC 13528 / IAM 13628 / NBRC 14792 / USDA 110)

Class: Amino-acid biosynthesis

Sub-pathway: L-homocysteine from S-adenosyl-L-homocysteine
Step 1 of 1: Adenosylhomocysteinase, gene ahcY (bll5944), UniProt Q89HP6, EC 3.13.2.1
  S-adenosyl-L-homocysteine + H2O = L-homocysteine + adenosine [RHEA:21708]
  Cofactors: NAD(+)
  Location: Cytoplasm
  Evidence for the pathway: by sequence model
